bis(tri-n-butyltin)oxide
Rattus norvegicus, Comparative Toxicogenomics Database, MeSH C005961

Bis(tri-n-butyltin)oxide results in increased expression of mRNA:
- Apex1, Atf4, Bcl10, Bex3, Birc3, Ccnh, Cebpb, Crem, Csnk1e, Cux1, Cyp2c11, Dgkz, Dnajb9, Dnm2, Dusp5, Egr1, Gadd45a, Gata3, Gfi1, Hes1, Hmox1, Hsf2, Hspa1a, Hspa8, Ifrd1, Igf2r, Ilf3, Irf1, Junb, Kcnh6, Klf10, Klf9, Mal, Nfe2l2, Nr0b2, Nr3c1, Nr4a1, Nr4a3, Prkaa1, Prpf18, Ptpn6, Rgs2, Rhob, Rhoxf5, Ripk3, Senp2, Sod1, Srebf1, Stat5b, Stk17b, Tank, Tax1bp1, Txnrd1, Usf2, Vegfa, Xiap, Ywhah, Zeb1, Zfp36 (PMID 17553608)
- Atf3, Atf5, Ddit3 (PMID 21601586)
- Ifng, Il2 (PMID 9465272)

Bis(tri-n-butyltin)oxide results in decreased expression of mRNA:
- Acadm, Akt1, Atp5f1c, Atp5me, Bcl2, Bid, Birc5, Bnip3l, Casp2, Ccnd3, Cd3d, Cd247, Cd8b, Cdc25b, Cdk1, Cdkn1b, Cdkn2c, Cox5a, Cox6a1, Cox7a2, Dapk3, Echs1, Ets1, Gapdh, Gpx1, Hadh, Hdac3, Lypla1, Mapk1, Mapk14, Npm1, Prdx2, Psap, RT1-Db1, RT1-N3, Snn, Son, Thy1, Vdac1 (PMID 17553608)
- Il2ra (PMID 10454224)

Interactions in context:
- bis(tri-n-butyltin)oxide inhibits the reaction [Allergens results in decreased expression of IL13 protein] (PMID 17669578)
- bis(tri-n-butyltin)oxide inhibits the reaction [Allergens results in increased expression of IL4 protein] (PMID 17669578)
- bis(tri-n-butyltin)oxide inhibits the reaction [Allergens results in increased expression of IL5 protein] (PMID 17669578)
